Reaction: ADP-alpha-D-glucose (MNXM1105977) + diphosphate (MNXM11) = D-glucopyranose 1-phosphate (MNXM1364212) + H(+) (MNXM1) + ATP (MNXM3)
Mass and charge balanced.
Compounds:
- ADP-alpha-D-glucose (MNXM1105977; chebi:57498), C16H23N5O15P2, charge -2, SMILES NC1=NC=NC2=C1N=CN2[C@@H]1O[C@H](COP(=O)([O-])OP(=O)([O-])O[C@H]2O[C@H](CO)[C@@H](O)[C@H](O)[C@H]2O)[C@@H](O)[C@H]1O
- diphosphate (MNXM11; chebi:33019), HO7P2, charge -3, SMILES [H]OP(=O)([O-])OP(=O)([O-])[O-]
- D-glucopyranose 1-phosphate (MNXM1364212; chebi:57629), C6H11O9P, charge -2, SMILES O=P([O-])([O-])OC1O[C@H](CO)[C@@H](O)[C@H](O)[C@H]1O
- H(+) (MNXM1; mnx:PROTON), H, charge 1, SMILES [H+]
- ATP (MNXM3; chebi:30616), C10H12N5O13P3, charge -4, SMILES NC1=NC=NC2=C1N=CN2[C@@H]1O[C@H](COP(=O)([O-])OP(=O)([O-])OP(=O)([O-])[O-])[C@@H](O)[C@H]1O

The same reaction in each source database:
- BiGG: ADPglucose C16H23N5O15P2 + Diphosphate = ATP C10H12N5O13P3 + D-Glucose 1-phosphate + H+
- BiGG: ADPglucose C16H23N5O15P2 + Diphosphate = ATP C10H12N5O13P3 + D-Glucose 1-phosphate
- SABIO-RK: ATP + D-Glucose 1-phosphate = Diphosphate + ADP alpha-D-glucoside
- VMH: h + ATP + D-Glucose 1-phosphate => Diphosphate + ADP alpha-D-glucoside(2-)

Names: Glucose-1-phosphate adenylyltransferase; Glucose-1-phosphate adenylyltransferase (chloroplast); glucose-1-phosphate adenylyltransferase
EC numbers: 2.7.7.27 (glucose-1-phosphate adenylyltransferase)
Source identifiers: BiGG GLGC, BiGG GLPThi, SABIO-RK 1262, VMH GLGC
MetaNetX MNXR145050
